Retinoid X receptor, beta (gene RXRB, UniProt A6H7I6, BMDBP02423)

Organism: Bos taurus
Type: enzyme
General function: Cell cycle control, cell division, chromosome partitioning

Associated metabolites
Zinc